Pathway: LPS lipid A biosynthesis
Organism: Klebsiella variicola (strain 342) (Klebsiella pneumoniae)

Class: Bacterial outer membrane biogenesis

Member: Bifunctional protein GlmU, gene glmU (KPK_5547), UniProt B5XZM7, EC 2.7.7.23, 2.3.1.157
  alpha-D-glucosamine 1-phosphate + acetyl-CoA = N-acetyl-alpha-D-glucosamine 1-phosphate + CoA + H(+) [RHEA:13725]
  N-acetyl-alpha-D-glucosamine 1-phosphate + UTP + H(+) = UDP-N-acetyl-alpha-D-glucosamine + diphosphate [RHEA:13509]
  Cofactors: Mg(2+)
  Location: Cytoplasm
  Function: Catalyzes the last two sequential reactions in the de novo biosynthetic pathway for UDP-N-acetylglucosamine (UDP-GlcNAc). The C-terminal domain catalyzes the transfer of acetyl group from acetyl coenzyme A to glucosamine-1-phosphate (GlcN-1-P) to produce N-acetylglucosamine-1-phosphate (GlcNAc-1-P), which is converted into UDP-GlcNAc by the transfer of uridine 5-monophosphate (from uridine 5-triphosphate), a reaction catalyzed by the N-terminal domain.
  Evidence for the pathway: by sequence model
